Complex: High-throughput cluster 321
Organism: Saccharomyces cerevisiae S288C
Source: YHTP2008, clusters from affinity purification and mass spectrometry

Subunits:
- GLT1
- YLR257W